# amyloid beta A4 precursor protein-binding family A member 3
KEGG ortholog K24035
Symbol: APBA3

Functional classification
- KEGG Orthology (KO) > Brite Hierarchies > Protein families: signaling and cellular processes > Domain-containing proteins not elsewhere classified
- Domain-containing proteins not elsewhere classified > Phosphotyrosine binding (PTB) domain-containing proteins > Other PTB domain-containing proteins

Genes in model organisms
- Homo sapiens (human): APBA3
- Mus musculus (house mouse): Apba3
- Rattus norvegicus (rat): Apba3
- Danio rerio (zebrafish): si:ch73-40i7.5

Cross-references
- GO: 0001540

References
- Tanahashi H and Tabira T. X11L2, a new member of the X11 protein family, interacts with Alzheimer's beta-amyloid precursor protein. Biochem Biophys Res Commun 255:663-7 (1999) doi:10.1006/bbrc.1999.0265
